Text mining of the figure suggests these Homo sapiens genes: ME1, HMGCS1, ACACA, HMGCR, FADS1, ELOVL6, MVD, SCD, PMVK, IDI1, IDI2, GGPS1, FDPS, LSS, DHCR24, CYP51A1, EBP, SC5D, DHCR7, NSDHL, HSD17B7, MSMO1, NUCLEOLIN

Caption: NCL expression affects cholesterol synthesis. (A) The different enzymes of the cholesterol biosynthetic pathways that are down regulated in the NCL siRNA treated cells are indicated in red on the scheme of the cholesterol synthesis pathway. (B) Western blot to detect nucleolin and β actin in cells transfected either with control siRNA or siRNA targeting nucleolin. Total extracts were used and loaded onto a 10% SDS-PAGE. (C) Cholesterol dosage from untransfected (UT), control siRNA or nucleolin siRNA treated cells. Assays were performed in triplicates for each condition, and samples were processed as recommended by the manufacturer. Results were expressed compared to untransfected cells.
Paper: Integrated analysis of mRNA and miRNA expression in HeLa cells expressing low levels of Nucleolin. Sanjeev Kumar, et al. Sci Rep. 2017;7:9017. PMC5567140, F4
Pathway figure: NCL expression affects cholesterol synthesis
